One subsystem of Swainston2016 - Reconstruction of human metabolic network (Recon 2.2) (BioModels MODEL1603150001), a genome-scale metabolic model of Homo sapiens: 10 reactions and 14 genes.

1. phenylalanine transaminase, EC 2.6.1.58
   2-oxoglutarate(2-) + L-phenylalanine <-> L-glutamate(1-) + keto-phenylpyruvate  (cytoplasm)
   Genes: GOT1 [HGNC:4432]

2. Phenylpyruvate:oxygen oxidoreductase (hydroxylating,decarboxylating), EC 1.13.11.27
   dioxygen + keto-phenylpyruvate -> carbon dioxide + (2-hydroxyphenyl)acetic acid  (cytoplasm)
   Genes: HPD [HGNC:5147]

3. phenylalanine transaminase (m), EC 2.6.1.58
   2-oxoglutarate(2-) + L-phenylalanine <-> L-glutamate(1-) + keto-phenylpyruvate  (mitochondrion)
   Genes: TAT [HGNC:11573] or GOT2 [HGNC:4433]

4. L-Phenylalanine,tetrahydrobiopterin:oxygen oxidoreductase (4-hydroxylating), EC 1.14.16.1
   dioxygen + 5,6,7,8-tetrahydrobiopterin + L-phenylalanine -> L-tyrosine + 4a-hydroxytetrahydrobiopterin  (cytoplasm)
   Genes: PAH [HGNC:8582]
   Evidence: PMID 10727395, 9450897
   Note: SAB unlumped form of PHETHPTOX according to PMID 10727395

5. L-Phenylalanine carboxy-lyase, EC 4.1.1.28
   proton + L-phenylalanine -> carbon dioxide + 2-phenylethanaminium  (cytoplasm)
   Genes: DDC [HGNC:2719]

6. Phenethylamine oxidase, EC 1.4.3.6
   water + dioxygen + 2-phenylethanaminium -> hydrogen peroxide + ammonium + phenylacetaldehyde  (cytoplasm)
   Genes: MAOB [HGNC:6834] or AOC1 [HGNC:80] or MAOA [HGNC:6833] or AOC2 [HGNC:549] or AOC2 [HGNC:549]
   Evidence: PMID 10389141, 15035803, 8920635, 9653080
   Note: JLR- Kegg reaction R02613

7. Phenylacetaldehyde:NAD+ oxidoreductase Phenylalanine metabolism / Styrene degradation EC:1.2.1.5 EC:1.2.1.39
   water + NAD(1-) + phenylacetaldehyde -> 2 proton + NADH(2-) + phenylacetate  (cytoplasm)
   Genes: ALDH3A1 [HGNC:405] or ALDH1A3 [HGNC:409] or ALDH3B1 [HGNC:410] or ALDH3B2 [HGNC:411]
   Evidence: PMID 15230339

8. phenylacetate-CoA ligase, EC 6.2.1.30
   ATP(4-) + coenzyme A(4-) + phenylacetate -> AMP(2-) + diphosphate(3-) + phenylacetyl-CoA(4-)  (cytoplasm)

9. Phenylacetyl-CoA:L-glutamine alpha-N-phenylacetyltransferase, EC 2.3.1.14
   L-glutamine + phenylacetyl-CoA(4-) -> coenzyme A(4-) + N(2)-phenylacetyl-L-glutaminate  (cytoplasm)

10. Aldehyde:NADP+ oxidoreductase Phenylalanine metabolism EC:1.2.1.5
   water + NADP(3-) + phenylacetaldehyde <-> 2 proton + NADPH(4-) + phenylacetate  (cytoplasm)
   Genes: ALDH3A1 [HGNC:405] or ALDH1A3 [HGNC:409] or ALDH3B1 [HGNC:410] or ALDH3B2 [HGNC:411]
   Evidence: PMID 17379813, 18621017

Subsystem: Phenylalanine metabolism